DPYS (dihydropyrimidinase)
Signalling relations curated in SPIKE. Organism: Homo sapiens.

Interacts with: DPYSL5 (IP) [PMID 16189514]